Class: enzyme

Ligands:
- Approved drug: acalabrutinib (inhibitor, inhibition; pEC50 6.0; human)
- Approved drug: acalabrutinib (inhibitor, inhibition; pIC50 6.0; human; PMID 26641137)
- Approved drug: bosutinib (inhibitor, inhibition; pIC50 8.1; human; PMID 19039322)
- Approved drug: ibrutinib (inhibitor, inhibition; pIC50 7.7; human; PMID 26641137)
- tolimidone (allosteric modulator, activation; pEC50 7.2; human; PMID 22473614)
- NG-25 (inhibitor, inhibition, non-selective; pIC50 7.9; human; PMID 25075558)
- SU6656 (inhibitor, inhibition; pIC50 6.9; human; PMID 18077363)
- bafetinib (inhibitor, inhibition; pIC50 8.0; human; PMID 17376680)
- compound 23 [PMID: 17600705] (inhibitor, inhibition; pIC50 9.0; human; PMID 17600705)
- compound 36 [PMID: 21958547] (inhibitor, inhibition; pIC50 6.2; human; PMID 21958547)
- eCF506 (inhibitor, inhibition, family selective; pIC50 9.1; human; PMID 27115835)
- pexmetinib (inhibitor, inhibition; pIC50 7.6; human; PMID 27287719)
- xiliertinib (inhibitor, inhibition; pIC50 6.3; human; PMID 28881608)

Target: LYN proto-oncogene, Src family tyrosine kinase
Family: Src family
Genes: human LYN; mouse Lyn; rat Lyn